Disease: Axenfeld-Rieger syndrome
KEGG disease H00620
Category: Congenital malformation

Axenfeld-Rieger syndrome (RIEG) is a rare autosomal dominant disorder mainly affecting the anterior segment of the eyes congenitally. The ocular features include malformations of aniridia, coloboma of the iris, and ectopic pupils. Open-angle glaucoma can lead to blindness and is the main target of treatment in RIEG. Defects in other organ systems, typically the craniofacial, dental, and umbilical abnormalities, are also part of the disorder.

Genes:
  (RIEG1) PITX2 (paired like homeodomain 2)
  (RIEG3) FOXC1 (forkhead box C1)

Pathways:
  TGF-beta signaling pathway (hsa04350)

Parent group:
  Anterior segment dysgenesis

Classification:
  Human diseases in ICD-11 classification > 20 Developmental anomalies > Structural developmental anomalies primarily affecting one body system > Structural developmental anomalies of the eye, eyelid or lacrimal apparatus > LA11  Structural developmental anomalies of the anterior segment of eye

Cross-references:
  ICD-11: LA11.2
  MeSH: C535679
  OMIM: 180500 602482

References:
  Hjalt TA and Semina EV. Current molecular understanding of Axenfeld-Rieger syndrome. Expert Rev Mol Med 7:1-17 (2005) doi:10.1017/S1462399405010082
  Tumer Z and Bach-Holm D. Axenfeld-Rieger syndrome and spectrum of PITX2 and FOXC1 mutations. Eur J Hum Genet 17:1527-39 (2009) doi:10.1038/ejhg.2009.93
  Waldron JM et al. Axenfeld-Rieger syndrome (ARS): A review and case report. Spec Care Dentist 30:218-22 (2010) doi:10.1111/j.1754-4505.2010.00153.x
